Regulon: NhaR regulon
Organism: Shewanella sp ANA-3
Source: RegPrecise 3
Regulator type: Transcription factor
Regulation mode: activator
Size: 9 genes in 3 operons
Method: comparative genomics reconstruction; positions are relative to the first gene's start codon
Biological process: Osmotic stress response
Effector: Potassium ion
Regulator family: LysR
Regulator locus tag: Shewana3_3036
Regulog: NhaR - Shewanellaceae

Regulated operons:
- ccoH-ccoI-ccoS-SO2357-fnr. Site: CCTCGATAACGTCGAGG at -88 (score 5.6). Genes: ccoH (Shewana3_2111): Cbb3-type cytochrome oxidase assembly protein; ccoI (Shewana3_2112): Cbb3-type cytochrome oxidase, copper translocating P-ATPase; ccoS (Shewana3_2113): Cbb3-type cytochrome oxidase assembly protein; SO2357 (Shewana3_2114): Integral membrane protein; fnr (Shewana3_2115): Fumarate and nitrate reduction regulatory protein, Crp family.
- nhaA-SO1337-nhaR. Site: CCTCGGAATTATCGAGG at -97 (score 6). Genes: nhaA (Shewana3_3038): Na+/H+ antiporter NhaA; SO1337 (Shewana3_3037): hypothetical protein; nhaR (Shewana3_3036): Transcriptional activator of sodium-proton antiporter, LysR family.
- otr. Site: CCTCGGTACTGCCGAGG at -30 (score 5.5). Genes: otr (Shewana3_3690): Octaheme tetrathionate reductase.
